Pathway figure: Schematic presentation of the signaling leading to JNK and AP-1 activation in response to Ngo-epithelial cell contact
Paper: Coordinate Activation of Activator Protein 1 and Inflammatory Cytokines in Response to Neisseria gonorrhoeae Epithelial Cell Contact Involves Stress Response Kinases . Michael Naumann, et al. J Exp Med. 1998 Oct 5;188(7):1277-1286. PMC2212490, F7

Caption: Schematic presentation of the signaling leading to JNK and AP-1 activation in response to Ngo-epithelial cell contact. The binding of Ngo to epithelial cells leads to the activation of low molecular mass GTPases and sequential protein kinase pathways controlling AP-1 activation. PAK activates the JNK/ AP-1 pathway involving unknown MKKK and MKK4, but not MEKK1.
